Pathway figure: VEGF pathway and its targets for inhibition
Paper: Antiangiogenesis therapy in the treatment of metastatic colorectal cancer. Axel Grothey, et al. Ther Adv Med Oncol. 2012 Nov;4(6):301-319. PMC3481559, F1

Caption: The VEGF pathway and its targets for inhibition. The interaction of VEGF-A with VEGFR-2 is considered the most relevant interaction for angiogenesis. VEGF-A, however, also interacts with VEGFR-1, as do VEGF-B and PlGF; the contribution of the latter two to the angiogenesis pathway and escape from angiogenesis inhibition is not yet fully understood. Targets for angiogenesis inhibition include VEGF ligands (aflibercept and bevacizumab), VEGF receptors (e.g. IMC-1121B), and tyrosine kinase signaling (TKIs) []. PlGF, placental growth factor; VEGF, vascular endothelial growth factor; VEGFR, vascular endothelial growth factor receptor.
